Regulon: PsrA regulon
Species: Ralstonia solanacearum GMI1000
Database: RegPrecise 3
Biological process: Fatty acid degradation
Effector: Oleate
Regulator family: TetR
Regulator locus tag: RS04928
Regulog: PsrA - Ralstonia
Regulator type: Transcription factor
Regulation mode: repressor
Size: 3 genes in 1 operons
Method: comparative genomics reconstruction; positions are relative to the first gene's start codon

Regulated operons:
- psrA-fadE-fabG. Site: TTTAAAACATCCGTTCCTAA at -122 (score 4.6). Genes: psrA (RS04928): Transcriptional regulator for fatty acid degradation PsrA, TetR family; fadE (RS04929): Acyl-CoA dehydrogenase, short-chain specific (EC 1.3.99.2); fabG (RS04930): 3-oxoacyl-[acyl-carrier protein] reductase (EC 1.1.1.100).
